Organism: Mus musculus
Source: CORUM 5.0

Subunits:
1. Ccl22
2. Ccr4

Complex: Ccl22-Ccr4 complex